serotonin(1+)
Type: small molecule
Organism: Homo sapiens
Identifier: CHEBI:350546

Targets:
- serotonin(1+) (small molecule) up-regulates the activity of HTR1A by chemical activation. PMID 31160049
- serotonin(1+) (small molecule) up-regulates the activity of HTR1B by chemical activation. PMID 31160049
- serotonin(1+) (small molecule) up-regulates the activity of HTR1D by chemical activation. PMID 31160049
- serotonin(1+) (small molecule) up-regulates the activity of HTR1E by chemical activation. PMID 31160049
- serotonin(1+) (small molecule) up-regulates the activity of HTR1F by chemical activation. PMID 31160049
- serotonin(1+) (small molecule) up-regulates the activity of HTR2A by chemical activation. PMID 31160049
- serotonin(1+) (small molecule) up-regulates the activity of HTR2B by chemical activation. PMID 31160049
- serotonin(1+) (small molecule) up-regulates the activity of HTR2C by chemical activation. PMID 31160049
- serotonin(1+) (small molecule) up-regulates the activity of HTR4 by chemical activation. PMID 31160049
- serotonin(1+) (small molecule) up-regulates the activity of HTR6 by chemical activation. PMID 31160049
- serotonin(1+) (small molecule) up-regulates the activity of HTR7 by chemical activation. PMID 31160049